Organism: Saccharomyces cerevisiae S288C
Assembly: Heteroheptamer

Components:
GID7 (GID complex subunit 7, UniProt P25569), 1 copy
VID24 (GID complex substrate-recognition subunit 4, UniProt P38263), 1 copy
GID8 (GID complex subunit 8, UniProt P40208), 1 copy
FYV10 (GID complex subunit 9, UniProt P40492), 1 copy
VID28 (GID complex subunit 5, UniProt P40547), 1 copy
VID30 (GID complex subunit 1, UniProt P53076), 1 copy
RMD5 (E3 ubiquitin-protein ligase RMD5, UniProt Q12508), 1 copy

EC: 2.3.2.27
PDB structures: 6SWY, 7nsb, 7ns4
EMDB maps: EMD-12548, EMD-10333, EMD-12563, EMD-12560
Evidence: physical interaction evidence used in manual assertion (ECO:0000353); emdb:EMD-12541
References: PMID 31708416, PMID 33905682, PMID 22645139, PMID 12686616, PMID 22044534

Complex: GID E3 ubiquitin ligase complex, GID4 variant
Complex Portal accession: CPX-301
Also called: FBP degradation complex

E3 ubiquitin ligase complex that triggers polyubiquitylation and subsequent proteasomal degradation of the gluconeogenic enzymes fructose-1,6-bisphosphatase (P09201), phosphoenolpyruvate carboxykinase (P10963) and cytoplasmic malate dehydrogenase (P22133). The complex functions as the N-recognin of the GID-mediated proteolytic system termed the Pro/N-degron pathway and targets proteins by recognizing their N-terminal Pro residues or a Pro at position 2.

Properties: A scaffold formed by VID30, VID28, and GID8, the RMD5/GID9 RING heterodimer and GID7, which has the ability to stimulate oligomeric complex formation, together form a dormant inactive GID core complex (the anticipatory GID-Ant complex). On the addition of glucose, the expression of the substrate receptor VID24 is upregulated and joins the complex where it binds N-terminal proline recognition motifs present in its gluconeogenic enzyme substrates. VID24 and the substrates are polyubiquitinated and degraded, which resets the GID complex back to its anticipatory state.

Gene Ontology: ubiquitin binding (GO:0043130); GID complex (GO:0034657); proteasome-mediated ubiquitin-dependent protein catabolic process (GO:0043161); ubiquitin protein ligase activity (GO:0061630)